Data on one enzyme class from the literature (BRENDA) (part 2 of 2)
Reaction: ATP + isopentenyl phosphate = ADP + isopentenyl diphosphate
Natural substrates and products in Streptomyces wedmorensis: ATP + isopentenyl phosphate -> ADP + isopentenyl diphosphate [Mabanglo 2012]
Substrates and products in Streptomyces wedmorensis: ATP + fosfomycin -> ADP + ((2R,3S)-3-methyloxiran-2-yl)phosphonic phosphoric anhydride (i.e. [(2R,3S)-3-methyl-2-oxiranyl]phosphonic acid) [Mabanglo 2012]; ATP + isopentenyl phosphate <=> ADP + isopentenyl diphosphate [Mabanglo 2012]
Inhibitors (-) in Streptomyces wedmorensis: fosfomycin (competitive versus isopentenyl phosphate) [Mabanglo 2012]
Cloning in Methanosarcina mazei: expression in Escherichia coli [Yoshida 2020]
Application in Methanosarcina mazei: synthesis (expression of genes encoding enzymes of the mevalonate pathway from mevalonate to isopentenyl diphosphate in an engineered Escherichia coli strain that produces red carotinoid pigment lycopene. The archaeal pathway can function in bacterial cells to convert mevalonate into isopentenyl diphosphate) [Yoshida 2020]
Natural substrates and products in Methanothermobacter thermautotrophicus DSM 1053: ATP + dimethylallyl phosphate -> ADP + dimethylallyl diphosphate [Liu 2016]; ATP + isopentenyl phosphate -> ADP + isopentenyl diphosphate [Liu 2016]
Substrates and products in Methanothermobacter thermautotrophicus DSM 1053: ATP + dimethylallyl alcohol -> ADP + dimethylallyl phosphate (molecular docking analysis indicates that dimethylallyl alcohol is a substrate for the archaeal IPK, although with low activity for the wild-type. The mutant enzymes show increased activity with dimethylallyl alcohol as substrate) [Liu 2016]
Natural substrates and products in Haloferax volcanii DSM 3757: ATP + isopentenyl phosphate -> ADP + isopentenyl diphosphate (the enzyme is involved in the mevalonate pathway in archaea) [Vannice 2014]
Substrates and products in Haloferax volcanii DSM 3757: ATP + isopentenyl phosphate -> ADP + isopentenyl diphosphate [Vannice 2014]

Enzyme: EC 2.7.4.26: isopentenyl phosphate kinase.
Protein in Streptomyces wedmorensis: fomA (Q56187) [Mabanglo 2012]
Protein in Methanosarcina mazei: MM_1763 (Q8PW38) [Yoshida 2020]
Names used in Methanosarcina mazei: IPK [Yoshida 2020]; MM_1763 [Yoshida 2020]
Protein in Methanothermobacter thermautotrophicus DSM 1053: MTH_47 (O26153) (gene ipk) [Liu 2016]
Protein in Haloferax volcanii DSM 3757: HVO_2762 (D4GWT7) [Vannice 2014]
Protein in Methanosarcina mazei DSM 3647: MM_1763 (Q8PW38) [Yoshida 2020]

References:
[Mabanglo 2012] Mabanglo, M.F.; Serohijos, A.W.; Poulter, C.D. The Streptomyces-produced antibiotic fosfomycin is a promiscuous substrate for archaeal isopentenyl phosphate kinase (2012), Biochemistry, 52, 917-925.
[Vannice 2014] Vannice, J.C.; Skaff, D.A.; Keightley, A.; Addo, J.K.; Wyckoff, G.J.; Miziorko, H.M. Identification in Haloferax volcanii of phosphomevalonate decarboxylase and isopentenyl phosphate kinase as catalysts of the terminal enzyme reactions in an archaeal alternate mevalonate pathway (2014), J. Bacteriol., 196, 1055-1063.
[Liu 2016] Liu, Y.; Yan, Z.; Lu, X.; Xiao, D.; Jiang, H. Improving the catalytic activity of isopentenyl phosphate kinase through protein coevolution analysis (2016), Sci. Rep., 6, 24117.
[Yoshida 2020] Yoshida, R.; Yoshimura, T.; Hemmi, H. Reconstruction of the ''archaeal'' mevalonate pathway from the methanogenic archaeon Methanosarcina mazei in Escherichia coli cells (2020), Appl. Environ. Microbiol., 86, 1-12 .